mannitol dehydrogenase (cytochrome)
Rhea reaction RHEA:17597

Enzyme classification: EC 1.1.2.2, mannitol dehydrogenase (cytochrome)
Equation: D-mannitol + 2 Fe(III)-[cytochrome c] = D-fructose + 2 Fe(II)-[cytochrome c] + 2 H(+)
Left side:
- D-mannitol: CHEBI:16899; formula C6H14O6, charge 0; SMILES OC[C@@H](O)[C@@H](O)[C@H](O)[C@H](O)CO
- 2 x Fe(III)-[cytochrome c]: GENERIC:14399; reactive part Fe(3+) (CHEBI:29034)
Right side:
- D-fructose [D-fructofuranose]: CHEBI:37721; formula C6H12O6, charge 0; SMILES OC[C@H]1OC(O)(CO)[C@@H](O)[C@@H]1O
- 2 x Fe(II)-[cytochrome c]: GENERIC:10350; reactive part Fe(2+) (CHEBI:29033)
- 2 x H(+) [hydron]: CHEBI:15378; formula H, charge 1; SMILES [H+]
Reaction SMILES (left to right): OC[C@@H](O)[C@@H](O)[C@H](O)[C@H](O)CO.[Fe+3].[Fe+3]>>OC[C@H]1OC(O)(CO)[C@@H](O)[C@@H]1O.[Fe+2].[Fe+2].[H+].[H+]
Status: approved, chemically balanced.
Gene Ontology function: GO:0050087 mannitol dehydrogenase (cytochrome) activity
Cross-references: MetaCyc MANNITOL-DEHYDROGENASE-CYTOCHROME-RXN; KEGG R00865

Literature: PMID:13373782
